# compound 43 [PMID: 34781683]
Type: synthetic organic

Targets:
- coactivator associated arginine methyltransferase 1 [CARM1] (inhibitor, inhibition; pIC50 5.4; human; PMID 34781683)
- HCA2 receptor [HCAR2] (agonist; pEC50 7.4; human)